A compound

## Properties
- Formula: C9H11N2O8P
- Exact mass: 306.0253
- Mol weight: 306.17

## Reactions
- UTP <=> this compound + Diphosphate (R12998, EC 4.6.1.26)

## Pathways
- Pyrimidine metabolism (map00240)

Name of this compound: 3',5'-Cyclic UMP
KEGG compound C22509
Also called: Uridine 3',5'-cyclic monophosphate; cUMP

## Cross-references
- PubChem: 497619868
- PDB-CCD: 6SY[PDBj]
